Data on one enzyme class from the literature (BRENDA) (part 3 of 5)
Reaction: Octane + reduced rubredoxin + O2 + 2 H+ = 1-Octanol + oxidized rubredoxin + H2O
Natural substrates and products in Pseudomonas putida GPo1 / ATCC29347: n-alkane + NAD(P)H + H+ + O2 -> n-alkanol + NAD(P)+ + H2O [Smith 2004, van Beilen 2005a]; n-alkane + NAD(P)H + H+ + O2 -> n-alkanol + NAD(P)+ + H2O (possible role in compensating low hydrocarbon concentrations) [Rojo 2005]; n-alkane + NADPH + H+ + O2 -> n-alkanol + NADP+ + H2O [Johnson 2006]; octane + reduced rubredoxin + O2 -> 1-octanol + oxidized rubredoxin + H2O [Alonso 2012]
Substrates and products in Pseudomonas putida GPo1 / ATCC29347: ethyl tert-butyl ether + NAD(P)H + H+ + O2 -> tert-butyl-alcohol + NAD(P)+ + H2O + acetaldehyde [Smith 2004]; methyl tert-butyl ether + NAD(P)H + H+ + O2 -> tert-butyl-alcohol + NAD(P)+ + H2O [Smith 2004]; methyl tert-butyl ether + NAD(P)H + H+ + O2 -> tert-butyl-alcohol + NAD(P)+ + H2O + formaldehyde [Smith 2004]; tert-amyl methyl ether + NAD(P)H + H+ + O2 -> tert-amyl-alcohol + NAD(P)+ + H2O + formaldehyde [Smith 2004]; n-alkane + NAD(P)H + H+ + O2 -> n-alkanol + NAD(P)+ + H2O (oxidizes C5-C12 alkanes) [Rojo 2005]; n-alkane + NAD(P)H + H+ + O2 -> n-alkanol + NAD(P)+ + H2O (native strain oxidizes C6-C13 alkanes) [van Beilen 2005a]; n-butane + NADPH + H+ + O2 -> n-butanol + NADP+ + H2O [Johnson 2006]; propane + NADPH + H+ + O2 -> propanol + NADP+ + H2O [Johnson 2006]; 1,1-diethylcyclopropane + NADPH + H+ + O2 -> ? [Bertrand 2005]; does not catalyze the hydroxylation of 1,1-dimethylcyclopropane or 1,1,2,2-tetramethylcyclopropane [Bertrand 2005]; norcarane + NADPH + H+ + O2 -> ? [Bertrand 2005]; spirooctane + NADPH + H+ + O2 -> ? [Bertrand 2005]; AlkB, a nonheme diiron monooxygenase, performs regioselectibe hydroxylation of gem-difluorinated octanes, synthesis of 2,2-, 3,3- and 4,4-difluorooctan-1-ols from 1-octanal and 2-, 3-, 4-octanones, NMR and GC/MS product analysis, overview. Reactions of AlkB with 3,3- and 4,4-difluorooctanes and 1,1,1-trifluoroctane, synthesis of 2,2-, 3,3- 4,4-difluorooctan-1-ols, and of 8,8-, 7,7-, 6,6- and 5,5-difluorooctan-1-ols, overview [Ramu 2011]; 1-octene + reduced rubredoxin + O2 -> 1,2-epoxyoctane + oxidized rubredoxin + H2O (epoxidation reaction catalysed by AlkB) [Xie 2011]
Natural substrates and products in Corynebacterium sp.: n-alkane + NAD(P)H + H+ + O2 -> n-alkanol + NAD(P)+ + H2O [Cardini 1970]
Substrates and products in Corynebacterium sp.: n-octane + NADH + H+ + O2 -> n-octanol + NAD+ + H2O (cytochrome P450 is electron carrier) [Cardini 1970]
Cofactors in Corynebacterium sp.: NAD+ (very little activity at 1 mM level) [Cardini 1970]; NADH (maximal activity at 1 mM concentration) [Cardini 1970]; NADPH (very little activity at 1 mM level) [Cardini 1970]
Metals and ions in Corynebacterium sp.: Fe (heme protein) [Cardini 1970]
Inhibitors (-) in Corynebacterium sp.: 8-hydroxyquinoline (1 mM, 2 min 100% inhibition) [Cardini 1970]; CO (50 : 50 100% inhibition, 10 : 90 91% inhibition) [Cardini 1970]; Cu2+ (0.1 mM concentration, 100% inhibition) [Cardini 1970]; Fe2+ (in 0.5 mM concentration, 100% inhibition) [Cardini 1970]; Hg2+ (0.1 mM concentration, 100% inhibition) [Cardini 1970]; KCN (1 mM, 2 min 32% inhibition) [Cardini 1970]; no effect: FAD and FMN [Cardini 1970]; p-chloromercuribenzoate (0.1 mM concentration, 51% inhibition) [Cardini 1970]
Specific activity in Corynebacterium sp.: 4.26 µmol/min/mg [Cardini 1970]
Source tissue in Corynebacterium sp.: cell suspension culture [Cardini 1970]
pH optimum in Corynebacterium sp.: 7.4 (assay conditions) [Cardini 1970]
Temperature optimum in Corynebacterium sp.: 30 °C (assay conditions) [Cardini 1970]
Substrates and products in Drosophila melanogaster: fatty acid + NAD(P)H + H+ + O2 -> omega-hydroxy fatty acid + NAD(P)+ + H2O [Fujii 2008]
Function in Drosophila melanogaster: malfunction (suppression or knockout of sxe1 significantly reduces mating success in males throughout the diurnal cycle) [Fujii 2008]; metabolism (the metabolomic profile of wild-type and sxe1 mutant males reveals that sxe1 likely functions as a fatty acid omega-hydroxylase, suggesting that male courtship and mating success is mediated by small compounds generated by this enzyme) [Fujii 2008]; physiological function (SXE1 is necessary for efficient male mating. Male-specific transcriptional regulator DSX(M) and the clock genes are necessary for cycling of sxe1 mRNA during the diurnal cycle) [Fujii 2008]
Expression in Drosophila melanogaster: down-regulated (in the female labial palps, expression is weaker and restricted to a smaller area when compared to males) [Fujii 2008]; up-regulated (similar to sxe1 mRNA, expression of SXE1 protein in males oscillates in a diurnal fashion, with highest protein levels occurring around midnight) [Fujii 2008]
Localisation in Drosophila melanogaster: cytoplasm (in nonneuronal cells associated largely with sensory bristles) [Fujii 2008]
Source tissue in Drosophila melanogaster: antenna (second antennal segment, only males) [Fujii 2008]; eye (in the vibrissae, ventral outside edge of compound eyes, only males) [Fujii 2008]; head (at the base of machrochaetae, only males) [Fujii 2008]; SXE1 protein expression is restricted to nonneuronal cells associated with diverse sensory bristles of both the chemo- and mechanosensory systems. Is present in labial palps and tips of maxillary palps in males and females, and in the base of bristles of the forelegs and the base of arista of males [Fujii 2008]; thorax [Fujii 2008]
Molecular weight in Drosophila melanogaster: 58000 Da (Western blot analysis) [Fujii 2008]
Natural substrates and products in Candida maltosa: n-alkane + NAD(P)H + H+ + O2 -> n-alkanol + NAD(P)+ + H2O [Scheller 1996, Zimmer 1998]
Substrates and products in Candida maltosa: fatty acid + NAD(P)H + H+ + O2 -> omega-hydroxy fatty acid + NAD(P)+ + H2O (protein from CYP52A3 has a higher affinity for fatty acids than for alkanes) [Scheller 1996]; lauric acid + NAD(P)H + H+ + O2 -> 12-hydroxydodecanoic acid + NAD(P)+ + H2O [Scheller 1996, Zimmer 1998]; n-alkane + NAD(P)H + H+ + O2 -> n-alkanol + NAD(P)+ + H2O (protein from CYP52A3 has a higher affinity for alkanes than for fatty acids) [Scheller 1996]; palmitic acid + NAD(P)H + H+ + O2 -> 16-hydroxyhexadecanoic acid + NAD(P)+ + H2O [Scheller 1996, Zimmer 1998]; fatty acid + NAD(P)H + H+ + O2 -> omega-hydroxy fatty acid + NAD(P)+ + H2O (high affinity for short chain fatty acids) [Zimmer 1998]
Cofactors in Candida maltosa: NADPH [Scheller 1996]
Metals and ions in Candida maltosa: Fe [Scheller 1996]
Activators (+) in Candida maltosa: Emulgen 911 (needs detergent 0.3%) [Scheller 1996]
Localisation in Candida maltosa: microsome (integral membrane protein) [Scheller 1996]
Molecular weight in Candida maltosa: 55000 Da (gene expression CYP52A3, SDS-PAGE) [Scheller 1996]; 56500 Da (gene expression CYP52A4, SDS-PAGE) [Scheller 1996]; 59800 Da (gene expression CYP52A3, amino acid composition) [Scheller 1996]; 61800 Da (gene expression CYP52A4, amino acid composition) [Scheller 1996]
pH optimum in Candida maltosa: 7.4 (assay conditions) [Scheller 1996]
Cloning in Candida maltosa: expressed in Saccharomyces cerevisiae strain GRF18 [Scheller 1996]
Substrates and products in Thauera butanivorans: n-butane + NADPH + H+ + O2 -> n-butanol + NADP+ + H2O [Doughty 2005]; butane + NADPH + H+ + O2 -> 1-butanol + NADP+ + H2O [van Beilen 2005b, Sayavedra-Soto 2005]
Cofactors in Thauera butanivorans: NADPH [Doughty 2005, van Beilen 2005b, Sayavedra-Soto 2005]
Activators (+) in Thauera butanivorans: formate and propionate do not increase activity [Doughty 2005]; 1-butanol (2 mM) [Sayavedra-Soto 2005]; Butyraldehyde (2 mM) [Sayavedra-Soto 2005]; no activation by sodium butyrate [Sayavedra-Soto 2005]
Inhibitors (-) in Thauera butanivorans: 1,1-dichloroethene (50% of BMO activity is irreversibly lost after oxidation of approximately 25 nmol/mg protein) [Doughty 2005]; 1,2-cis-dichloroethene (50% of BMO activity is lost after oxidation of 120 nmol/mg protein) [Doughty 2005]; 1,2-trans-dichloroethene (50% of BMO activity is lost after oxidation of 20 nmol/mg protein) [Doughty 2005]; propionate 0.01 mM, strong inhibition [Doughty 2006]
Natural substrates and products in Vicia sativa: n-alkane + NAD(P)H + H+ + O2 -> n-alkanol + NAD(P)+ + H2O [Helvig 1997]
Substrates and products in Vicia sativa: fatty acid + NAD(P)H + H+ + O2 -> omega-hydroxy fatty acid + NAD(P)+ + H2O [Helvig 1997, Coon 2005]; lauric acid + NAD(P)H + H+ + O2 -> 12-hydroxydodecanoic acid + NAD(P)+ + H2O [Helvig 1997]; lauric acid + [reduced NADPH-hemoprotein reductase] + O2 -> 12-hydroxydodecanoic acid + [oxidized NADPH-hemoprotein reductase] + H2O [Benveniste 2005]
Cofactors in Vicia sativa: NADPH [Helvig 1997, Benveniste 2005]; NAD(P)H [Coon 2005]
Metals and ions in Vicia sativa: Fe2+ (non-heme iron enzyme) [Coon 2005]
Inhibitors (-) in Vicia sativa: 11-dodecynoic acid (completely inhibited lauric acid omega-hydroxylation) [Helvig 1997]
Localisation in Vicia sativa: microsome [Helvig 1997, Benveniste 2005]
Source tissue in Vicia sativa: seedling [Benveniste 2005]
Function in Dietzia sp. DQ12-45-1b: both AlkW1 and AlkW2 have an integral-membrane alkane monooxygenase, AlkB, conserved domain and a rubredoxin conserved domain which are fused together [Nie 2011]; physiological function (an AlkW1 gene knockout strain is able to grow with C28 n-alkane as the sole carbon source, presence of two further long-chain alkane hydroxylase genes G1 and G2 whose expression in induced upon growth on C28 n-alkane) [Ma 2015]
Expression in Dietzia sp. DQ12-45-1b: no induction of alkW2 by n-alkanes ranging in length from 6 to 40 carbon atoms as sole carbon sources [Nie 2011]; up-regulated (induction of alkW1 by n-alkanes ranging in length from 6 to 40 carbon atoms as sole carbon sources) [Nie 2011]; not induced by decanol and decanoic acid [Liang 2015]; up-regulated (the CYP153 gene promoter is induced by n-alkanes comprised of 8 to 14 carbon atoms) [Liang 2015]
Source tissue in Dietzia sp. DQ12-45-1b: strain DQ12-45-1b can grow on crude oil and n-alkanes ranging in length from 6 to 40 carbon atoms as sole carbon sources [Nie 2011]
Cloning in Dietzia sp. DQ12-45-1b: gene alkW1, DNA and amino acid sequence determination and analysis, genetic organization, sequence comparisons and phylogenetic analysis, quantitative RT-PCR expression analysis, heterologous expression of alkW1 in alkB-deficient P.seudomonas fluorescens and functional complementation [Nie 2011]; gene alkW2, DNA and amino acid sequence determination and analysis, genetic organization, sequence comparisons and phylogenetic analysis, quantitative RT-PCR expression analysis [Nie 2011]
Natural substrates and products in Rhodococcus jostii: in vivo substrate specificity versus n-alkanes by strain RHA1, overview [Gibu 2019]; n-hexadecane + 2 reduced rubredoxin + O2 + 2 H+ -> 1-hexadecanol + 2 oxidized rubredoxin + H2O (low activity) [Gibu 2019]; n-undecane + 2 reduced rubredoxin + O2 + 2 H+ -> 1-undecanol + 2 oxidized rubredoxin + H2O [Gibu 2019]
Substrates and products in Rhodococcus jostii: n-hexadecane + 2 reduced rubredoxin + O2 + 2 H+ -> 1-hexadecanol + 2 oxidized rubredoxin + H2O [Gibu 2019]
Cofactors in Rhodococcus jostii: rubredoxin [Gibu 2019]
Function in Rhodococcus jostii: metabolism (transcriptional regulation of alkB involving alkU, mutational analysis, overview) [Gibu 2019]; physiological function (gene alkB is not essential for the utilization of n-hexadecane, other gene(s) are involved in this degradation) [Gibu 2019]
Expression in Rhodococcus jostii: down-regulated (alkB is involved in the medium-chain n-alkanes degradation of strain RHA1 and the transcription of alk operon is negatively regulated by alkU-encoded regulator. AlkU is able to bind to the putative promoter region of alkB. N-Alkane degradation pathway of Rhodococcus jostii, including the transcriptional regulation of the alk gene cluster) [Gibu 2019]
Source tissue in Rhodococcus jostii: cell culture (strain RHA1 grows on n-alkanes of chain lengths C11 to C19 in liquid media and of chain lengths C10-C13 in solid media, overview) [Gibu 2019]
Variants in Rhodococcus jostii: alkB and alkU genes are separately disrupted using the sacB counterselection system, and are confirmed by diagnostic PCR using specific primer sets and subsequently by DNA sequencing of the PCR amplified regions flanking the deletions. When the alkB mutation is complemented by the introduction of the corresponding gene in trans, the growth deficiency is restored. When mutant DAB is grown in n-dodecane and n-decane, the growths decreased [Gibu 2019]
Cloning in Rhodococcus jostii: gene alkB, DNA and amino acid sequence determination and analysis, genetic organisations, quantitative reverse transcription- and real-time PCR enzyme expression analysis [Gibu 2019]
Natural substrates and products in Aspergillus sp. RFC-1: octane + 2 reduced rubredoxin + O2 + 2 H+ -> 1-octanol + 2 oxidized rubredoxin + H2O [Al-Hawash 2018]
Substrates and products in Aspergillus sp. RFC-1: n-hexadecane + 2 reduced rubredoxin + O2 + 2 H+ -> 1-hexadecanol + 2 oxidized rubredoxin + H2O (during 10 days of incubation, 86.3% of HXD is degraded by strain RFC-1) [Al-Hawash 2018]
Cofactors in Aspergillus sp. RFC-1: cytochrome P450 [Al-Hawash 2018]; Ferredoxin (with ferredoxin reductase) [Al-Hawash 2018]; heme [Al-Hawash 2018]; electrons are transferred from NADH to the cofactors [Al-Hawash 2018]; rubredoxin [Al-Hawash 2018]
Metals and ions in Aspergillus sp. RFC-1: Fe2+ (in the cytochrome P450 heme) [Al-Hawash 2018]
Function in Aspergillus sp. RFC-1: physiological function (the enzyme from Aspergillus sp. RFC-1 catalyzes the biodegradation of n-hexadecane (HXD). Results of blood agar plate and thin-layer chromatography analysis show that strain RFC-1 releases high lipid and emulsification activity in the fungal culture. Induced cell surface hydrophobicity and reduced surface tension also indicate the RFC-1-mediated biosurfactant production, which facilitates the HXD degradation and supported the degradation process. Reaction mode and cell phenotype, overview) [Al-Hawash 2018]
Expression in Aspergillus sp. RFC-1: up-regulated (the expression level of the cytochrome P450 gene encoding the enzyme is induced from 0.94fold to 5.45fold under the n-hexadecane (HXD) condition) [Al-Hawash 2018]
pH optimum in Aspergillus sp. RFC-1: 7.4 (assay at) [Al-Hawash 2018]
Cloning in Aspergillus sp. RFC-1: quantitative RT-PCR enzyme expression analysis [Al-Hawash 2018]
Natural substrates and products in Gordonia sp.: n-alkane + NAD(P)H + H+ + O2 -> n-alkanol + NAD(P)+ + H2O [Fujii 2004]
Substrates and products in Gordonia sp.: cycloheptane + NAD(P)H + H+ + O2 -> cycloheptanol + NAD(P)+ + H2O [Fujii 2004]; cyclohexane + NAD(P)H + H+ + O2 -> cyclohexanol + NAD(P)+ + H2O [Fujii 2004]; cyclooctane + NAD(P)H + H+ + O2 -> cyclooctanol + NAD(P)+ + H2O (poor substrate) [Fujii 2004]; cyclopentane + NAD(P)H + H+ + O2 -> cyclopentanol + NAD(P)+ + H2O (very poor substrate) [Fujii 2004]; n-alkane + NAD(P)H + H+ + O2 -> n-alkanol + NAD(P)+ + H2O (acts on C5-C13 alkanes, highest activity with n-hexane) [Fujii 2004]; propane + NADPH + H+ + O2 -> 1-propanol + NADP+ + H2O [van Beilen 2005b]
Cofactors in Gordonia sp.: NAD(P)H [Fujii 2004]; NADPH [van Beilen 2005b]
Cloning in Gordonia sp.: all components of the alkane ydroxylase system expressed in Escherichia coli TOP10 [Fujii 2004]
Substrates and products in Mus musculus: arachidonic acid + NAD(P)H + H+ + O2 -> (5Z,8Z,11Z,14Z)-20-hydroxyeicosa-5,8,11,14-tetraenoic acid + NAD(P)+ + H2O [Hardwick 2008]; CYP4A prefers to metabolize medium chain fatty acids (C10C16) [Hardwick 2008]
Function in Mus musculus: metabolism (CYP4A functions in liver fatty acid metabolism. Increased expression of the CYP4A omega hydroxylase during steatohepatitis and their induction in animals fed a high fat diet suggest they may play a pivotal role in preventing lipotoxicity, and may be responsible for induction of oxidative stress and progression to steatohepatitis. Omega-hydroxylation of the CYP2C arachidonic acid metabolite epoxyeicosatrienonic acid to omega-hydroxylated eicosatrienoic acid can induce peroxisome proliferation in rodents) [Hardwick 2008]
Expression in Mus musculus: up-regulated (induction of CYP4A genes by starvation (60-700fold), by peroxisome proliferators (30-70fold), ethanol, high fat diet (2.5-100fold), and in diabetes and steatohepatitis. Dramatic induction of both the mouse CYP4A10 and CYP4A14 genes in CYP2E1 knockout mice, which accounts for the increased reactive oxygen species that induce lipid peroxidation) [Hardwick 2008]
Source tissue in Mus musculus: liver [Hardwick 2008]
Application in Mus musculus: drug development (CYP4A may be a therapeutic target in the control of inflammatory, vascular, and liver diseases, as well as peroxisome disorders of fatty acid metabolism) [Hardwick 2008]
Natural substrates and products in Mycobacterium tuberculosis: n-alkane + NAD(P)H + H+ + O2 -> n-alkanol + NAD(P)+ + H2O [van Beilen 2005a]
Substrates and products in Mycobacterium tuberculosis: n-alkane + NAD(P)H + H+ + O2 -> n-alkanol + NAD(P)+ + H2O (oxidizes C10-C16 alkanes) [van Beilen 2005a]; substrates are alkanes of chain length C10 to C16 [Smits 2002]
Cofactors in Mycobacterium tuberculosis: NAD(P)H [van Beilen 2005a]
Localisation in Mycobacterium tuberculosis: membrane [van Beilen 2005a]; membrane (integral membrane protein with six membrane-spanning segments) [Smits 2002]
Variants in Mycobacterium tuberculosis: L69F (oxidizes only C10 and C11 alkanes) [van Beilen 2005a]; L69W (oxidizes only C10 and C11 alkanes) [van Beilen 2005a]
Cloning in Mycobacterium tuberculosis: expressed in Pseudomonas fluorescence KOB2delta1 [van Beilen 2005a]
Substrates and products in Pseudonocardia sp. TY-7: propane + NADPH + H+ + O2 -> 1-propanol + NADP+ + H2O [Kotani 2006]; propane + NADPH + H+ + O2 -> propan-1-ol + NADP+ + H2O [Kotani 2006]
Function in Pseudonocardia sp. TY-7: physiological function (Mycobacterium sp. TY-6 has two distinct gene clusters for multicomponent monooxygenases involved in alkane oxidation. Propane is oxidized to 1-propanol through terminal oxidation in Mycobacterium sp. TY-6) [Kotani 2006]; physiological function (propane is oxidized to 1-propanol and 2-propanol through both terminal and subterminal oxidations in Pseudonocardia sp. TY-7) [Kotani 2006]; physiological function (Pseudonocardia sp. TY-7 has two distinct gene clusters for multicomponent monooxygenases involved in alkane oxidation. Propane is oxidized to 1-propanol through terminal oxidation in Mycobacterium sp. TY-6) [Kotani 2006]
Expression in Pseudonocardia sp. TY-7: up-regulated (expression of prm gene clusters in is induced by gaseous n-alkanes (C2-C4) except methane) [Kotani 2006]; up-regulated (expression of prm gene clusters in Mycobacterium sp. TY-6 is induced by gaseous n-alkanes (C2C4) except methane) [Kotani 2006]; up-regulated (expression of prm gene clusters in Pseudonocardia sp. TY-7 is induced by gaseous n-alkanes (C2-C4) except methane) [Kotani 2006]
Function in Brassica napus: physiological function (the expression of isoforms MAH1-1 and MAH1-2 is barely detected in stem and leaf of a wax deficient cultivar) [Xu 2017]
Expression in Brassica napus: up-regulated (expression is significantly induced by exogenous application of salicylic acid, methly jasmonate, 1-aminocyclopropane-l-carboxylic acid, and abscisic acid and exposure to NaCl and drought) [Xu 2017]
Source tissue in Brassica napus: flower (high expression level) [Xu 2017]; leaf (highest expression level) [Xu 2017]; root (high expression level) [Xu 2017]; silique (high expression level) [Xu 2017]; stem (high expression level) [Xu 2017]
Natural substrates and products in Lodderomyces elongisporus: n-alkane + NAD(P)H + H+ + O2 -> n-alkanol + NAD(P)+ + H2O [Honeck 1982, Schnuck 1983]
Substrates and products in Lodderomyces elongisporus: n-hexadecane + NADPH + H+ + O2 -> n-hexadecanol + NADP+ + H2O (NADPH-cyt P-450-reductase) [Honeck 1982, Schnuck 1983]
Cofactors in Lodderomyces elongisporus: NADPH [Honeck 1982, Schnuck 1983]; FAD (1 mol per 1 mol enzyme) [Schnuck 1983]; FMN (1 mol per 1 mol enzyme) [Schnuck 1983]
Activators (+) in Lodderomyces elongisporus: Triton X-100 (needs detergent, 0.04%) [Schnuck 1983]
Localisation in Lodderomyces elongisporus: cell membrane (membrane-bound enzyme) [Honeck 1982, Schnuck 1983]
Molecular weight in Lodderomyces elongisporus: 79000 Da (SDS-PAGE) [Honeck 1982]
Function in Alcanivorax dieselolei: metabolism (multiple alkane hydroxylase systems ensure the utilization of substrates of a broad chain length range) [Liu 2011]
Expression in Alcanivorax dieselolei: up-regulated (genes alkB1, alkB2, p450 and almA are induced by alkanes ranging from C8 to C36, overview. Thereby the expression of the p450 and almA genes is only upregulated in the presence of medium-chain (C8-C16) or long-chain (C22-C36) n-alkanes, respectively, while alkB1 and alkB2 respond to both medium- and long-chain n-alkanes (C12-C26). Branched alkanes, like pristane and phytane, significantly elevate alkB1 and almA expression levels) [Liu 2011]
Cloning in Alcanivorax dieselolei: genes alkB1, alkB2, p450 and almA, DNA and amino acid sequence determination and analysis, genetic organization, sequence comparisons and phylogenetic analysis, one copy of alkB1 in the B-5 chromosome. Expression of genes alkB1, alkB2, p450 and almA in Pseudomonas putida GPo12 pGEc47DELTAB or Pseudomonas fluorescens KOB2DELTA1, quantitative real-time RT-PCR expression analysis [Liu 2011]

Enzyme: EC 1.14.15.3: alkane 1-monooxygenase.
Protein in Pseudomonas putida GPo1 / ATCC29347: grown in medium containing dicyclopropylketone [Smith 2004]; studied in [Rojo 2005, van Beilen 2005a, Johnson 2006, Bertrand 2005, Ramu 2011, Alonso 2012]; alkB (Q9WWW6) (gene alkB) [Xie 2011]
Protein in Corynebacterium sp.: studied in [Cardini 1970]
Protein in Drosophila melanogaster: studied in [Fujii 2008]
Names used in Drosophila melanogaster: CYP4d21 [Fujii 2008]; male-specific fatty acid omega-hydroxylase [Fujii 2008]; sex-specific enzyme 1 [Fujii 2008]; SXE1 [Fujii 2008]
Protein in Candida maltosa: studied in [Scheller 1996, Zimmer 1998]
Protein in Thauera butanivorans: strain ATCC 43655 [Doughty 2005, Sayavedra-Soto 2005]; studied in [van Beilen 2005b, Doughty 2006]
Names used in Thauera butanivorans: BMO [Doughty 2005, Sayavedra-Soto 2005, Doughty 2006]; butane monooxygenase [Doughty 2005, van Beilen 2005b, Doughty 2006]; alkane monooxygenase [Sayavedra-Soto 2005]
Protein in Vicia sativa: studied in [Helvig 1997, Coon 2005]; variant Lolita [Benveniste 2005]
Names used in Vicia sativa: Fatty acid omega-hydroxylase [Coon 2005]; CYP94A1 [Benveniste 2005]; cytochrome P450-dependent fatty acid omega-hydroxylase [Benveniste 2005]
Protein in Dietzia sp. DQ12-45-1b: G3EIL3, G3EIL7 (G3EIL3: AlkW1; gene alkW1, alkane hydroxylase-Rd fusion gene homolog; G3EIL7: AlkW2; gene alkW2, a alkane hydroxylase-Rd fusion gene homolog) [Nie 2011]; L7QFU8 [Liang 2015, Ma 2015]
Names used in Dietzia sp. DQ12-45-1b: alkane hydroxylase [Nie 2011]; AlkW1 [Nie 2011, Ma 2015]; AlkW2 [Nie 2011]; Cyp153 [Liang 2015, Ma 2015]
Protein in Rhodococcus jostii: Q0SDP7 [Gibu 2019]
Names used in Rhodococcus jostii: AlkB [Gibu 2019]; n-alkane 1-monooxygena [Gibu 2019]; n-alkane hydroxylase [Gibu 2019]
Protein in Aspergillus sp. RFC-1: isolated from oil-contaminated soil [Al-Hawash 2018]
Names used in Aspergillus sp. RFC-1: alkane hydroxylase [Al-Hawash 2018]
Protein in Gordonia sp.: studied in [Fujii 2004, van Beilen 2005b]
Names used in Gordonia sp.: part of the alkane hydroxylase system containing of the membrane bound alkane 1-monooxygenase, and the soluble rubredoxin and rubredoxin reductase [Fujii 2004]; propane monooxygenase [van Beilen 2005b]
Protein in Mus musculus: studied in [Hardwick 2008]
Names used in Mus musculus: CYP4 P450 [Hardwick 2008]; CYP4A [Hardwick 2008]; CYP4A10 [Hardwick 2008]; CYP4A14 [Hardwick 2008]; cytochrome P450 omega hydroxylase [Hardwick 2008]
Protein in Mycobacterium tuberculosis: studied in [van Beilen 2005a, Smits 2002]
Names used in Mycobacterium tuberculosis: Gpo1 [Smits 2002]
Protein in Pseudonocardia sp. TY-7: prm2A (Q08KD8), prm2B (Q08KD7), prm2C (Q08KD6), prm2D (Q08KD5), prm1A (Q08KE2), prm1B (Q08KE1), prm1C (Q08KE0), prm1D (Q08KD9) (prm2A (Q08KD8), prm2B (Q08KD7), prm2C (Q08KD6), prm2D (Q08KD5): Q08KD8 i.e. subunit Prm1A, Q08KD7 i.e. subunit Prm1B, Q08KD6 i.e. subunit Prm1C, Q08KD5 i.e. subunit Prm1D, respectively; prm2A (Q08KD8), prm2B (Q08KD7), prm2C (Q08KD6), prm2D (Q08KD5): Q08KD8 i.e. subunit Prm2A, Q08KD7 i.e. subunit Prm2B, Q08KD6 i.e. subunit Prm2C, Q08KD5 i.e. subunit Prm2D, respectively; prm1A (Q08KE2), prm1B (Q08KE1), prm1C (Q08KE0), prm1D (Q08KD9): Q08KE2 i.e. subunit Prm1A, Q08KE1 i.e. subunit Prm1B, Q08KD0 i.e. subunit Prm1C, Q08KE9 i.e. subunit Prm1D, respectively; prm1A (Q08KE2), prm1B (Q08KE1), prm1C (Q08KE0), prm1D (Q08KD9): Q08KE2 i.e. subunit Prm1A, Q08KE1 i.e. subunit Prm1B, Q08KE0 i.e. subunit Prm1C, Q08KD9 i.e. subunit Prm1D, respectively) [Kotani 2006]
Names used in Pseudonocardia sp. TY-7: Prm1ABCD [Kotani 2006]; Prm2ABCD [Kotani 2006]
Protein in Brassica napus: A0A1D8DFV4, A0A1I7PIH9 (A0A1D8DFV4: isoform MAH1-1; A0A1I7PIH9: isoform MAH1-2) [Xu 2017]
Names used in Brassica napus: MAH1-1 [Xu 2017]; MAH1-2 [Xu 2017]
Protein in Lodderomyces elongisporus: studied in [Honeck 1982, Schnuck 1983]
Protein in Alcanivorax dieselolei: genes alkB1, alkB2, p450 and almA [Liu 2011]
Names used in Alcanivorax dieselolei: AlkB1 [Liu 2011]; AlkB2 [Liu 2011]; AlmA [Liu 2011]; AlmA-like alkane hydroxylase [Liu 2011]; CYP153 homologue [Liu 2011]

References:
[Cardini 1970] Cardini, G.; Jurtshuk, P. The enzymatic hydroxylation of n-octane by Corybacterium sp. strain 7E1C (1970), J. Biol. Chem., 245, 2789-2796.
[Honeck 1982] Honeck, H.; Schunck, W.H.; Riege, P.; Muller, H.G. The cytochrome P-450 alkane monooxygenase system of the yeast Lodderomyces elongisporus: purification and some properties of the NADPH-cytochrome P-450 reductase (1982), Biochem. Biophys. Res. Commun., 106, 1318-1324.
[Schnuck 1983] Schnuck, W.H.; Riege, P.; Honeck, H.; Muller, H.G. Isolierung und Rekonstitution des Alkan-Monooxygenase-Systems der Hefe Lodderomyces elongisporus (1983), Z. Allg. Mikrobiol., 23, 653-660.
[Scheller 1996] Scheller, U.; Zimmer, T.; Kaergel, E.; Schunck, W.H. Characterization of the n-alkane and fatty acid hydroxylating cytochrome P450 forms 52A3 and 52A4 (1996), Arch. Biochem. Biophys., 328, 245-254.
[Helvig 1997] Helvig, C.; Alayrac, C.; Mioskowski, C.; Koop, D.; Poullain, D.; Durst, F.; Salaun, J.P. Suicide inactivation of cytochrome P450 by midchain and terminal acetylenes. A mechanistic study of inactivation of a plant lauric acid omega-hydroxylase (1997), J. Biol. Chem., 272, 414-421.
[Zimmer 1998] Zimmer, T.; Iida, T.; Schunck, W.H.; Yoshida, Y.; Ohta, A.; Takagi, M. Relation between evolutionary distance and enzymic properties among the members of the CYP52A subfamily of Candida maltosa (1998), Biochem. Biophys. Res. Commun., 251, 244-247.
[Smith 2004] Smith, C.A.; Hyman, M.R. Oxidation of methyl tert-butyl ether by alkane hydroxylase in dicyclopropylketone-induced and n-octane-grown Pseudomonas putida GPo1 (2004), Appl. Environ. Microbiol., 70, 4544-4550.
[Fujii 2004] Fujii, T.; Narikawa, T.; Takeda, K.; Kato, J. Biotransformation of various alkanes using the Escherichia coli expressing an alkane hydroxylase system from Gordonia sp. TF6 (2004), Biosci. Biotechnol. Biochem., 68, 2171-2177.
[Rojo 2005] Rojo, F. Specificity at the end of the tunnel: Understanding substrate length discrimination by the AlkB alkane hydroxylase (2005), J. Bacteriol., 187, 19-22.
[van Beilen 2005a] van Beilen, J.B.; Smits, T.H.; Roos, F.F.; Brunner, T.; Balada, S.B.; Rothlisberger, M.; Witholt, B. Identification of an amino acid position that determines the substrate range of integral membrane alkane hydroxylases (2005), J. Bacteriol., 187, 85-91.
[Smits 2002] Smits, T.H.; Balada, S.B.; Witholt, B.; van Beilen, J.B. Functional analysis of alkane hydroxylases from gram-negative and gram-positive bacteria (2002), J. Bacteriol., 184, 1733-1742.
[Doughty 2005] Doughty, D.M.; Sayavedra-Soto, L.A.; Arp, D.J.; Bottomley, P.J. Effects of dichloroethene isomers on the induction and activity of butane monooxygenase in the alkane-oxidizing bacterium "Pseudomonas butanovora" (2005), Appl. Environ. Microbiol., 71, 6054-6059.
[Johnson 2006] Johnson, E.L.; Hyman, M.R. Propane and n-butane oxidation by Pseudomonas putida GPo1 (2006), Appl. Environ. Microbiol., 72, 950-952.
[Coon 2005] Coon, M.J. Omega oxygenases: Nonheme-iron enzymes and P450 cytochromes (2005), Biochem. Biophys. Res. Commun., 338, 378-385.
[van Beilen 2005b] van Beilen, J.B.; Funhoff, E.G. Expanding the alkane oxygenase toolbox: new enzymes and applications (2005), Curr. Opin. Biotechnol., 16, 308-314.
[Sayavedra-Soto 2005] Sayavedra-Soto, L.A.; Doughty, D.M.; Kurth, E.G.; Bottomley, P.J.; Arp, D.J. Product and product-independent induction of butane oxidation in Pseudomonas butanovora (2005), FEMS Microbiol. Lett., 250, 111-116.
[Doughty 2006] Doughty, D.M.; Sayavedra-Soto, L.A.; Arp, D.J.; Bottomley, P.J. Product repression of alkane monooxygenase expression in Pseudomonas butanovora (2006), J. Bacteriol., 188, 2586-2592.
[Bertrand 2005] Bertrand, E.; Sakai, R.; Rozhkova-Novosad, E.; Moe, L.; Fox, B.G.; Groves, J.T.; Austin, R.N. Reaction mechanisms of non-heme diiron hydroxylases characterized in whole cells (2005), J. Inorg. Biochem., 99, 1998-2006.
[Benveniste 2005] Benveniste, I.; Bronner, R.; Wang, Y.; Compagnon, V.; Michler, P.; Schreiber, L.; Salauen, J.P.; Durst, F.; Pinot, F. CYP94A1, a plant cytochrome P450-catalyzing fatty acid omega-hydroxylase, is selectively induced by chemical stress in Vicia sativa seedlings (2005), Planta, 221, 881-890.
[Hardwick 2008] Hardwick, J.P. Cytochrome P450 omega hydroxylase (CYP4) function in fatty acid metabolism and metabolic diseases (2008), Biochem. Pharmacol., 75, 2263-2275.
[Fujii 2008] Fujii, S.; Toyama, A.; Amrein, H. A male-specific fatty acid omega-hydroxylase, SXE1, is necessary for efficient male mating in Drosophila melanogaster (2008), Genetics, 180, 179-190.
[Ramu 2011] Ramu, R.; Chang, C.; Chou, H.; Wu, L.; Chiang, C.; Yu, S. Regio-selective hydroxylation of gem-difluorinated octanes by alkane hydroxylase (AlkB) (2011), Tetrahedron Lett., 52, 2950-2953.
[Xie 2011] Xie, M.; Alonso, H.; Roujeinikova, A. An improved procedure for the purification of catalytically active alkane hydroxylase from Pseudomonas putida GPo1 (2011), Appl. Biochem. Biotechnol., 165, 823-831.
[Nie 2011] Nie, Y.; Liang, J.; Fang, H.; Tang, Y.Q.; Wu, X.L. Two novel alkane hydroxylase-rubredoxin fusion genes isolated from a Dietzia bacterium and the functions of fused rubredoxin domains in long-chain n-alkane degradation (2011), Appl. Environ. Microbiol., 77, 7279-7288.
[Alonso 2012] Alonso, H.; Roujeinikova, A. Characterization and two-dimensional crystallization of membrane component AlkB of the medium-chain alkane hydroxylase system from Pseudomonas putida GPo1 (2012), Appl. Environ. Microbiol., 78, 7946-7953.
[Liu 2011] Liu, C.; Wang, W.; Wu, Y.; Zhou, Z.; Lai, Q.; Shao, Z. Multiple alkane hydroxylase systems in a marine alkane degrader, Alcanivorax dieselolei B-5 (2011), Environ. Microbiol., 13, 1168-1178.
[Kotani 2006] Kotani, T.; Kawashima, Y.; Yurimoto, H.; Kato, N.; Sakai, Y. Gene structure and regulation of alkane monooxygenases in propane-utilizing Mycobacterium sp. TY-6 and Pseudonocardia sp. TY-7 (2006), J. Biosci. Bioeng., 102, 184-192.
[Xu 2017] Xu, Y.; Peng, Y.; Li, S.; Zhao, Q.; Zhang, S.; Li, J.; Ni, Y. Cloning and expression analysis of alkane hydroxylase gene MAH1 from Brassica napus (2017), Acta Agron. Sinica, 43, 640-647 .
[Liang 2015] Liang, J.L.; JiangYang, J.H.; Nie, Y.; Wu, X.L. Regulation of the alkane hydroxylase CYP153 gene in a Gram-positive alkane-degrading bacterium, Dietzia sp. strain DQ12-45-1b (2015), Appl. Environ. Microbiol., 82, 608-619 .
[Ma 2015] Ma, D.; Nie, Y.; Wu, X.; Liu, L. Identification of two alkane hydroxylases involved in long-chain n-alkane degradation by Dietzia sp. DQ12-45-1b (2015), Chin. J. Appl. Environ. Biol., 21, 813-818 .
[Al-Hawash 2018] Al-Hawash, A.B.; Zhang, J.; Li, S.; Liu, J.; Ghalib, H.B.; Zhang, X.; Ma, F. Biodegradation of n-hexadecane by Aspergillus sp. RFC-1 and its mechanism (2018), Ecotoxicol. Environ. Saf., 164, 398-408.
[Gibu 2019] Gibu, N.; Kasai, D.; Ikawa, T.; Akiyama, E.; Fukuda, M. Characterization and transcriptional regulation of n-alkane hydroxylase gene cluster of Rhodococcus jostii RHA1 (2019), Microorganisms, 7, 479.